Schematic of TRIM21 antiviral mechanism
Sequential ubiquitination and deubiquitination enzymes synchronize the dual sensor and effector functions of TRIM21. Adam J. Fletcher, et al. Proc Natl Acad Sci U S A. 2015 Aug 11;112(32):10014-10019. PMC4538650, SF2

(A) Schematic of TRIM21 antiviral mechanism. TRIM21 and the E2 Ub conjugation enzyme Ube2W mediate monoubiquitination of TRIM21. This provides a substrate for Ub-63Ub chain elongation by the E2 heterodimer Ube2N/Ube2V2, resulting in TRIM21-anchored Ub-63Ub chains. The proteasome-associated deubiquitinase Poh1 liberates polyubiquitin from TRIM21, thus synchronizing both “effector” (virus degradation) and “sensor” (immune signal induction) functions of TRIM21. (B) RIG-I stimulates the NF-κB pathway via IKK and is unaffected by depletion of Poh1. IκBα is phosphorylated and degraded by the proteasome but is unaffected by depletion of Poh1. TRIM21 stimulates the NF-κB pathway via IKK and is impaired by depletion of Poh1. Thus, Poh1 is required at the indicated point of the signaling pathway.

Candidate Homo sapiens genes, from OCR of the figure and alias matching: UBE2W, UBE2N, PSMD14, UBE2V2, PSMA1, PSMA2, PSMA3, PSMA4, PSMA5, PSMA6, PSMA7, PSMA8, PSMB1, PSMB10, PSMB2, PSMB3, PSMB4, PSMB5, PSMB6, PSMB7, PSMB8, PSMB9, PSMC1, PSMC2, PSMC3, PSMC4, PSMC5, PSMC6, PSMD1, PSMD10, PSMD11, PSMD12, PSMD13, PSMD2, PSMD3, PSMD4, PSMD5, PSMD6, PSMD7, PSMD8, PSMD9, PSME1, PSME2, PSME3, PSMF1, SEM1, USP5, ITPRIP, TRIM21, RIGI, TBK1, CHUK, IKBKB, IKBKG, IKBKE, IRF3, NFKB1, NFKBIA
